Mechanism of emodin to inhibit IAV replication and IAV viral pneumonia
Emodin Inhibition of Influenza A Virus Replication and Influenza Viral Pneumonia via the Nrf2, TLR4, p38/JNK and NF-kappaB Pathways. Jian-Ping Dai, et al. Molecules. 2017 Oct;22(10):1754. PMC6151665, F8

Potential mechanism of emodin to inhibit IAV replication and IAV viral pneumonia. Emodin activates Nrf2 signaling pathway, enhances the production of NQO1, GCLC, SOD, CAT, GSH-Px and HO-1 and suppresses IAV-mediated oxidative stress, which further inhibits IAV-induced activations of TLR4, p38/JNK MAPK and NF-κB pathways, leading to suppression of IAV replication and inflammatory cytokine productions and finally improving IAV-induced ALI/ARDS.

Possible Homo sapiens genes, matched automatically to the figure's text: TLR4, TRAF6, NQO1, GCLC, CAT
